Relations of Homo sapiens EGLN3 in Comparative Toxicogenomics Database, through Pathway Commons
This database curates links between chemicals and genes. Its gene-to-gene pairs are inferred by rule, often only because both genes are linked to the same chemical, so the cited papers may not show a direct effect.

EGLN3 has its expression controlled by BMP4 [PMID 34480604]; BRCA1 [PMID 25522274]; DLGAP1-AS2 [PMID 33656867]; EGF [PMID 24758408, 34480604]; EGLN1 [PMID 24403227]; FGF1 [PMID 34480604]; FGF2 [PMID 34480604]; FGF9 [PMID 34480604]; HGF [PMID 34480604]; INHBA [PMID 34480604]; NOG [PMID 27188386]; TGFB1 [PMID 30165855]; WNT3A [PMID 34480604].
EGLN3 is affected by 17beta-estradiol [PMID 19484750, 19619570, 20106945, 21632981, 24758408, 30165855]; 2,3,7,8-tetrachlorodibenzodioxine [PMID 19619570, 19933214, 21215274, 21570461, 22298810, 24680724]; Bardoxolone methyl [PMID 34480604]; CHIR 99021 [PMID 34480604]; Copper [PMID 25167922, 30911355]; L-ascorbic acid [PMID 17639512, 34480604]; L-ascorbic acid 2-phosphate [PMID 34480604]; N(alpha)-methyl-L-tryptophan [PMID 31054353]; Tungsten carbide [PMID 18078969, 20105288]; XAV939 [PMID 34480604]; acrylamide [PMID 32763439]; aflatoxin B1 [PMID 20106945, 22100608, 23630614, 25378103, 27153756]; all-trans-retinoic acid [PMID 33167477]; alpha phellandrene [PMID 25075043]; amphotericin B [PMID 28534445]; andrographolide [PMID 27297870]; arotinoid acid [PMID 34480604]; azaspiracid [PMID 28939011]; benzo[a]pyrene [PMID 26001963, 27901495, 30157460, 32234424]; chelator [PMID 30911355]; cisplatin [PMID 27392435]; cobalt atom [PMID 18078969, 20105288]; cobalt dichloride [PMID 19376846, 20105288, 24386269, 24612858]; cortisol [PMID 34480604]; cyclosporin A [PMID 20106945, 25562108, 27989131].
EGLN3 is affected by deguelin [PMID 22745725]; diazinon [PMID 22964155]; diethyl maleate [PMID 34480604]; diethylstilbestrol [PMID 19371625, 37077353]; dinophysistoxin 1 [PMID 28939011]; dioxygen [PMID 20042640, 20880076, 22745725, 23545307, 24236059, 26516004]; dorsomorphin [PMID 27188386]; doxorubicin [PMID 29803840]; hydrogen peroxide [PMID 18951874]; iron dichloride [PMID 35984750]; methylmercury chloride [PMID 23179753, 26272509, 27188386, 28001369]; nickel dichloride [PMID 21455298, 24612858]; okadaic acid [PMID 28939011]; organoselenium compound [PMID 25167922]; potassium chromate [PMID 22714537]; quercetin [PMID 17639512]; sunitinib [PMID 31533062]; testosterone [PMID 33359661]; theophylline [PMID 18951874]; thimerosal [PMID 27188386]; trichostatin A [PMID 15901671, 24935251, 26272509, 27188386]; triclosan [PMID 30510588]; urethane [PMID 28818685]; valproic acid [PMID 15901671, 23179753, 24383497, 24935251, 25192806, 25979313 and 4 more]; vorinostat [PMID 27188386].